SgaR regulon
Streptococcus mitis B6, RegPrecise 3

Biological process: Ascorbate utilization
Effector: HPr, phosphocarrier protein; SgaB, ascorbate-specific PTS system EIIB component
Regulator family: BglG
Regulator locus tag: smi_0225
Regulog: SgaR - Streptococcaceae
Regulator type: Transcription factor
Regulation mode: repressor
Size: 1 genes in 1 operons
Method: comparative genomics reconstruction; positions are relative to the first gene's start codon

Regulated operons:
Operon sgaG
  Site: AACACAAACCTGTGTT at -94 (score 5.7)
  sgaG (smi_0226): Predicted L-ascorbate-6-phosphate lactonase (EC 3.1.1.-)
